Curated chemical-gene interactions, Comparative Toxicogenomics Database
Organism: Periplaneta americana

Effects on cell and tissue processes:
- the compound results in decreased regulation of calcium ion transmembrane transport via high voltage-gated calcium channel, in Neurons, Cells, Cultured (PMID 27263806)

Compound: Spider Venoms (MeSH D013111)
